# (S)-3-Methyl-2-oxopentanoic acid + Thiamin diphosphate <=> 2-Methyl-1-hydroxybutyl-ThPP + CO2
KEGG reaction R07603

Equation
(S)-3-Methyl-2-oxopentanoic acid + Thiamin diphosphate <=> 2-Methyl-1-hydroxybutyl-ThPP + CO2

Compounds
  CO2 (C00011, CO2)
  Thiamin diphosphate (C00068, C12H19N4O7P2S)
  (S)-3-Methyl-2-oxopentanoic acid (C00671, C6H10O3)
  2-Methyl-1-hydroxybutyl-ThPP (C15978, C17H29N4O8P2S)

Substrate-product pairs
  Thiamin diphosphate / 2-Methyl-1-hydroxybutyl-ThPP (RC00027)
  (S)-3-Methyl-2-oxopentanoic acid / 2-Methyl-1-hydroxybutyl-ThPP (RC02949)

Pathways
  Valine, leucine and isoleucine degradation (map00280)
  Lipoic acid metabolism (map00785)

Enzymes
  3-methyl-2-oxobutanoate dehydrogenase (2-methylpropanoyl-transferring) (EC 1.2.4.4)

Orthologs
  2-oxoisovalerate dehydrogenase E1 component subunit alpha (BCKDHA, bkdA1, K00166): human BCKDHA; Arabidopsis AT1G21400, AT5G09300, AT5G34780
  2-oxoisovalerate dehydrogenase E1 component subunit beta (BCKDHB, bkdA2, K00167): human BCKDHB; Arabidopsis BCDH_BETA1, DIN4
  2-oxoisovalerate dehydrogenase E1 component (bkdA, K11381)

Comment
  Oxo-acid dehydrogenase complexes (see R04225), subsequently R07604
